Golm1 (MGI:MGI:1917329)
GO-CAM causal activity model. Organism: Mus musculus.

Annotated activities:
- Golm1 has no recorded molecular function [no data found: GO_REF:0000015]
- Golm1 acts causally upstream of or within nucleus organization (occurs in liver) [mutant phenotype: PMID 18830387]
- Golm1 acts causally upstream of or within regulation of lipid metabolic process [mutant phenotype: PMID 18830387]
Other statements:
- Golm1 (located in Golgi apparatus (part of small intestine epithelium; part of columnar/cuboidal epithelial cell)) [direct assay: PMID 18830387]
- Golm1 (located in Golgi apparatus) [sequence orthology: GO_REF:0000008]